EC 7.2.4.2: oxaloacetate decarboxylase (Na(+) extruding)

Reaction catalysed:
- oxaloacetate + 2 Na(+)(in) + H(+) = pyruvate + 2 Na(+)(out) + CO2
Other names: oxalacetic acid decarboxylase; oxalate beta-decarboxylase; oxaloacetate beta-decarboxylase
Comments:
- The enzyme from Klebsiella aerogenes is a biotinyl protein and also decarboxylates glutaconyl-CoA and methylmalonyl-CoA.
- The process is accompanied by the extrusion of two sodium ions from cells.
- Some animal enzymes require Mn(2+).
- Differs from EC 4.1.1.112 (oxaloacetate decarboxylase) for which there is no evidence for involvement in Na(+) transport.
- Formerly EC 4.1.1.3.
Class: Translocases (EC 7.-.-.-) > Catalysing the translocation of inorganic cations (EC 7.2.-.-) > Linked to decarboxylation (EC 7.2.4.-)
Rhea reactions: oxaloacetate + 2 Na(+)(in) + H(+) = pyruvate + 2 Na(+)(out) + CO2 (RHEA:57724)
Cofactors recorded on its proteins: Na(+) (31), biotin (3)

Swiss-Prot proteins (34 in 18 organisms):
- Actinobacillus pleuropneumoniae serotype 5b (strain L20): oadG (A3N223)
- Actinobacillus pleuropneumoniae serotype 7 (strain AP76): oadG (B3GYF4)
- Actinobacillus succinogenes (strain ATCC 55618 / DSM 22257 / CCUG 43843 / 130Z): oadG (A6VL34)
- Escherichia fergusonii (strain ATCC 35469 / DSM 13698 / CCUG 18766 / IAM 14443 / JCM 21226 / LMG 7866 / NBRC 102419 / NCTC 12128 / CDC 0568-73): oadG (B7LVP2)
- Haemophilus ducreyi (strain 35000HP / ATCC 700724): oadB (Q9RF98), oadG (Q9RFA0)
- Klebsiella pneumoniae: oadA (P13187), oadB (P13156), oadG (P13155)
- Klebsiella pneumoniae subsp. pneumoniae (strain ATCC 700721 / MGH 78578): oadG (A6T4H1)
- Mannheimia succiniciproducens (strain KCTC 0769BP / MBEL55E): oadG (Q65WL3)
- Pasteurella multocida (strain Pm70): oadB (Q9CL24), oadG (Q9CL26)
- Salmonella agona (strain SL483): oadG (B5F736)
- Salmonella paratyphi A (strain ATCC 9150 / SARB42): oadG1 (Q5PKI8), oadG2 (Q5PJT2)
- Salmonella paratyphi B (strain ATCC BAA-1250 / SPB7): oadG (A9MYH6)
- Salmonella typhi: oadA1 (Q8XGX8), oadB1 (Q8Z9M6), oadB2 (Q8Z3E5), oadG1 (Q8Z9M5), oadG2 (Q8Z3E4)
- Salmonella typhimurium (strain LT2 / SGSC1412 / ATCC 700720): oadA1 (Q03030), oadB1 (Q8ZRY4), oadB2 (Q03031), oadG1 (P58651), oadG2 (Q03032), oadG3 (P58650)
- Vibrio cholerae serotype O1 (strain ATCC 39315 / El Tor Inaba N16961): oadB (Q9KTU5), oadG1 (Q9KUH2), oadG2 (Q9KTU4)
- Vibrio parahaemolyticus serotype O3:K6 (strain RIMD 2210633): oadG (Q87LR6)
- Vibrio vulnificus (strain CMCP6): oadG (Q8DC44)
- Vibrio vulnificus (strain YJ016): oadG (Q7MHR9)
